FGF12 (fibroblast growth factor 12)
Signalling relations curated in SPIKE. Organism: Homo sapiens.

Upstream: CREB1 activates (+) FGF12 by transcription regulation. CREB1 TF target genes [Sherman 2010, PMID 20864035]